S-Alkyl thiosulfate (cpd12214) in ModelSEED biochemistry

formula O3RS2, charge -1, mass 114.0; SMILES *SS(=O)(=O)[O-]

Synonyms: S-ALKYL-THIOSULFATE; an S-alkyl thiosulfate; an organothiosulfate

KEGG C02885; MetaCyc Organothiosulfate, S-ALKYL-THIOSULFATE

Formed in:
- 3-phosphoadenylylsulfate + Thiol <=> Adenosine 3-5-bisphosphate + H+ + S-Alkyl thiosulfate (rxn05944, EC 2.8.2.16)
- 3-phosphoadenylylsulfate + Thiols <=> Adenosine 3-5-bisphosphate + H+ + S-Alkyl thiosulfate (rxn27316, EC 2.8.2.16)